Left side:
- Mn(2+) [manganese(2+)] (inside): CHEBI:29035; formula Mn, charge 2; SMILES [Mn+2]
- H(+) [hydron] (outside): CHEBI:15378; formula H, charge 1; SMILES [H+]
Right side:
- Mn(2+) [manganese(2+)] (outside): CHEBI:29035; formula Mn, charge 2; SMILES [Mn+2]
- H(+) [hydron] (inside): CHEBI:15378; formula H, charge 1; SMILES [H+]
Reaction SMILES (left to right): [Mn+2].[H+]>>[Mn+2].[H+]
Status: approved, transport across a membrane, chemically balanced.

Enzymes curated in Swiss-Prot (11 proteins, 11 organisms):
- Homo sapiens (Human): SLC11A1, Natural resistance-associated macrophage protein 1 (P49279; experimental; PMID:11237855, PMID:39824808)
- Bison bison (American bison) (Bos bison): SLC11A1, Natural resistance-associated macrophage protein 1 (Q95102; by similarity)
- Bos taurus (Bovine): SLC11A1, Natural resistance-associated macrophage protein 1 (Q27981; by similarity)
- Bubalus bubalis (Domestic water buffalo): SLC11A1, Natural resistance-associated macrophage protein 1 (Q27946; by similarity)
- Canis lupus familiaris (Dog) (Canis familiaris): SLC11A1, Natural resistance-associated macrophage protein 1 (Q9XT74; by similarity)
- Cervus elaphus (Red deer): SLC11A1, Natural resistance-associated macrophage protein 1 (P56436; by similarity)
- Gallus gallus (Chicken): SLC11A1, Natural resistance-associated macrophage protein 1 (P51027; by similarity)
- Mus musculus (Mouse): Slc11a1, Natural resistance-associated macrophage protein 1 (P41251; curator inference; PMID:11067873, PMID:11237855)
- Ovis aries (Sheep): SLC11A1, Natural resistance-associated macrophage protein 1 (P49280; by similarity)
- Rattus norvegicus (Rat): Slc11a1, Natural resistance-associated macrophage protein 1 (P70553; by similarity)
- Sus scrofa (Pig): SLC11A1, Natural resistance-associated macrophage protein 1 (O77741; by similarity)

Literature: PMID:11237855

These participants make up RHEA:73063: Mn(2+)(in) + H(+)(out) = Mn(2+)(out) + H(+)(in)
Cross-references: Reactome R-HSA-435171.3; MetaCyc TRANS-RXN-478
Specific form of: Mn(2+)(in) + n H(+)(out) = Mn(2+)(out) + n H(+)(in) (RHEA:76635)
